RHEA:29103: menaquinone-8 + NADH + 5 H(+)(in) = menaquinol-8 + NAD(+) + 4 H(+)(out)

Left side:
- menaquinone-8: CHEBI:44027; formula C51H72O2, charge 0; SMILES CC(C)=CCC/C(C)=C/CC/C(C)=C/CC/C(C)=C/CC/C(C)=C/CC/C(C)=C/CC/C(C)=C/CC/C(C)=C/CC1=C(C)C(=O)c2ccccc2C1=O
- NADH [NADH(2−)]: CHEBI:57945; formula C21H27N7O14P2, charge -2; SMILES NC(=O)C1=CN([C@@H]2O[C@H](COP(=O)([O-])OP(=O)([O-])OC[C@H]3O[C@@H](n4cnc5c(N)ncnc54)[C@H](O)[C@@H]3O)[C@@H](O)[C@H]2O)C=CC1
- 5 x H(+) [hydron] (inside): CHEBI:15378; formula H, charge 1; SMILES [H+]
Right side:
- menaquinol-8: CHEBI:61684; formula C51H74O2, charge 0; SMILES CC(C)=CCC/C(C)=C/CC/C(C)=C/CC/C(C)=C/CC/C(C)=C/CC/C(C)=C/CC/C(C)=C/CC/C(C)=C/Cc1c(C)c(O)c2ccccc2c1O
- NAD(+) [NAD(1−)]: CHEBI:57540; formula C21H26N7O14P2, charge -1; SMILES NC(=O)c1ccc[n+]([C@@H]2O[C@H](COP(=O)([O-])OP(=O)([O-])OC[C@H]3O[C@@H](n4cnc5c(N)ncnc54)[C@H](O)[C@@H]3O)[C@@H](O)[C@H]2O)c1
- 4 x H(+) [hydron] (outside): CHEBI:15378; formula H, charge 1; SMILES [H+]
Reaction SMILES (left to right): CC(C)=CCC/C(C)=C/CC/C(C)=C/CC/C(C)=C/CC/C(C)=C/CC/C(C)=C/CC/C(C)=C/CC/C(C)=C/C/C1=C(\C)C(=O)C2=CC=CC=C2C1=O.NC(=O)C1=CN([C@@H]2O[C@H](COP(=O)([O-])OP(=O)([O-])OC[C@H]3O[C@@H](N4C=NC5=C4N=CN=C5N)[C@H](O)[C@@H]3O)[C@@H](O)[C@H]2O)C=CC1.[H+].[H+].[H+].[H+].[H+]>>CC(C)=CCC/C(C)=C/CC/C(C)=C/CC/C(C)=C/CC/C(C)=C/CC/C(C)=C/CC/C(C)=C/CC/C(C)=C/CC1=C(O)C2=CC=CC=C2C(O)=C1C.NC(=O)C1=CC=C[N+]([C@@H]2O[C@H](COP(=O)([O-])OP(=O)([O-])OC[C@H]3O[C@@H](N4C=NC5=C4N=CN=C5N)[C@H](O)[C@@H]3O)[C@@H](O)[C@H]2O)=C1.[H+].[H+].[H+].[H+]
Status: approved, transport across a membrane, chemically balanced.
Specific form of: a menaquinone + NADH + 5 H(+)(in) = a menaquinol + NAD(+) + 4 H(+)(out) (RHEA:29099)

Literature: PMID:9063459
